A KEGG ortholog group

Functional classification
KEGG Orthology (KO) > Not Included in Pathway or Brite > Unclassified: metabolism > Enzymes with EC numbers
Enzymes > 2. Transferases > 2.3  Acyltransferases > 2.3.1  Transferring groups other than aminoacyl groups > 2.3.1.225  protein S-acyltransferase

This ortholog is palmitoyltransferase.
KEGG ortholog K18932
Symbol: ZDHHC
EC: 2.3.1.225

Genes in model organisms
Homo sapiens (human): ZDHHC19, ZDHHC24, ZDHHC23, ZDHHC22, ZDHHC21, ZDHHC16, ZDHHC12
Mus musculus (house mouse): Zdhhc22, Zdhhc19, Zdhhc23, Zdhhc12, Zdhhc21, Zdhhc24, Zdhhc16
Drosophila melanogaster (fruit fly): CG10344, CG13029, CG17195, CG17196, CG17197, CG17198, GABPI, CG18810, CG4676, CG4956, CG5880
Caenorhabditis elegans (nematode): spe-10, dhhc-9, dhhc-1
Saccharomyces cerevisiae (budding yeast): PFA5, PFA4
Arabidopsis thaliana (thale cress): AT3G51390
Rattus norvegicus (rat): Zdhhc19, Zdhhc24, Zdhhc21, Zdhhc22, Zdhhc23, Zdhhc12, Zdhhc16
Danio rerio (zebrafish): zdhhc22, zdhhc21, zdhhc23a, zdhhc12a, zdhhc16b, zdhhc16a, zdhhc24, zdhhc23b, zdhhc12b
Schizosaccharomyces pombe (fission yeast): pfa5
Oryza sativa japonica (Japanese rice): 4336661, 4352214

Cross-references
COG: COG5273
GO: 0019706

References
Li B et al. Aph2, a protein with a zf-DHHC motif, interacts with c-Abl and has pro-apoptotic activity. J Biol Chem 277:28870-6 (2002) doi:10.1074/jbc.M202388200
Saitoh F et al. NIDD, a novel DHHC-containing protein, targets neuronal nitric-oxide synthase (nNOS) to the synaptic membrane through a PDZ-dependent interaction and regulates nNOS activity. J Biol Chem 279:29461-8 (2004) doi:10.1074/jbc.M401471200
Mitchell DA et al. Protein palmitoylation by a family of DHHC protein S-acyltransferases. J Lipid Res 47:1118-27 (2006) doi:10.1194/jlr.R600007-JLR200
Korycka J et al. Human DHHC proteins: a spotlight on the hidden player of palmitoylation. Eur J Cell Biol 91:107-17 (2012) doi:10.1016/j.ejcb.2011.09.013
